Organism: Homo sapiens

Regulation collected from pathway and interaction resources:
1. ATM (Serine-protein kinase ATM) acts on [this gene product] [SPIKE; PMID 17525332]
2. FOXP3 (Forkhead box protein P3) regulates transcription of [this gene product] [HTRIdb; PMID 20554955]

Intercellular roles and location: intracellular

Target: ZNF608
Identifier: Q9ULD9
Protein name: Zinc finger protein 608